COL9A2: pathway-derived functional interactions
Reactome functional interaction network. Organism: Homo sapiens.

- COL9A2 acts on [catalysis, same complex] FYN.
- COL9A2 is acted on by [catalysis, same complex, shared input] PTK2, PTK2B.
- COL9A2 is acted on by [catalysis] CRTAP, MMP13, MMP3, P3H1, PPIB.
- COL9A2 is functionally linked, without direction, to [same complex, shared input] ACTB, ACTBL2, ACTG1, ACTN1, ACTN2, ACTN4, CAV1, COL9A1, COL9A3, DMBT1, FLNA, FLNB, ITGA1, ITGA10, ITGA11, ITGA2, ITGA2B, ITGA3, ITGA4, ITGA5, ITGA6, ITGA7, ITGA8, ITGA9, ITGAD, ITGAE, ITGAL, ITGAM, ITGAV, ITGAX, ITGB1, ITGB2, ITGB4, ITGB5, ITGB6, ITGB7, ITGB8, ITGBL1, NCAM1, PDGFA, PDGFB, SERPINH1, VCL.
- COL9A2 is functionally linked, without direction, to [same complex] FN1, LAMA1, LAMA2, LAMA3, LAMA4, LAMA5, LAMB1, LAMB2, LAMB3, LAMB4, LAMC1, LAMC2, LAMC3, NTN4.
- COL9A2 is functionally linked, without direction, to [shared input] LIMS1, PARVA, PARVB.